Deferoxamine (part 3 of 4)
Homo sapiens, Comparative Toxicogenomics Database, MeSH D003676

- ferric ammonium citrate inhibits the reaction [Deferoxamine results in increased expression of RACK1 protein] (PMID 19515424)
- [Deferoxamine affects the abundance of Iron] inhibits the reaction [TNF protein results in increased expression of SELE mRNA] (PMID 12633744)
- [Deferoxamine affects the abundance of Iron] inhibits the reaction [TNF protein results in increased expression of SELE protein] (PMID 12633744)
- Deferoxamine inhibits the reaction [erastin results in increased expression of SESN2 protein] (PMID 31323261)
- Deferoxamine inhibits the reaction [erastin results in increased expression of SIRT3 mRNA] (PMID 39291655)
- Deferoxamine inhibits the reaction [erastin results in increased expression of SIRT3 protein] (PMID 39291655)
- Deferoxamine inhibits the reaction [RSL3 compound results in increased expression of SIRT3 mRNA] (PMID 39291655)
- Deferoxamine inhibits the reaction [RSL3 compound results in increased expression of SIRT3 protein] (PMID 39291655)
- Deferoxamine promotes the reaction [Deferoxamine results in increased expression of SLC11A2 protein] (PMID 23764342)
- [Deferoxamine results in decreased abundance of Iron] which results in increased expression of SLC11A2 mRNA (PMID 12393473)
- [Deferoxamine results in increased expression of SLC11A2 protein] which results in increased uptake of Manganese (PMID 23764342)
- Deferoxamine inhibits the reaction [myricetin inhibits the reaction [Formaldehyde results in increased expression of SLC2A1 mRNA]] (PMID 36116563)
- Deferoxamine inhibits the reaction [myricetin inhibits the reaction [Formaldehyde results in increased expression of SLC2A1 protein]] (PMID 36116563)
- [Deferoxamine results in decreased abundance of Oxygen] which results in increased expression of SLC2A1 protein (PMID 17442736)
- Deferoxamine affects the reaction [7,8-Dihydro-7,8-dihydroxybenzo(a)pyrene 9,10-oxide affects the expression of SLC7A11 protein] (PMID 36450496)
- Deferoxamine inhibits the reaction [beryllium sulfate results in decreased expression of SLC7A11 mRNA] (PMID 36843388)
- Deferoxamine inhibits the reaction [Firemaster BP-6 results in decreased expression of SLC7A11 protein] (PMID 39934342)
- Antineoplastic Agents, Immunological inhibits the reaction [[Deferoxamine co-treated with tert-Butylhydroperoxide] results in increased expression of SOD1 mRNA] (PMID 35690295)
- [Deferoxamine co-treated with tert-Butylhydroperoxide] results in increased expression of SOD1 mRNA (PMID 35690295)
- [Deferoxamine co-treated with tert-Butylhydroperoxide] results in increased expression of SOD2 mRNA (PMID 35690295)
- TRAP1 protein inhibits the reaction [Deferoxamine results in increased expression of SOD2 protein] (PMID 16927372)
- [Deferoxamine affects the abundance of Iron] inhibits the reaction [TNF protein results in increased activity of SP1 protein] (PMID 12633744)
- [Copper co-treated with Deferoxamine] results in increased expression of SQSTM1 protein (PMID 25301941)
- Deferoxamine promotes the reaction [Palmitic Acid results in increased expression of SQSTM1 protein] (PMID 32283200)
- [Iron co-treated with Deferoxamine] results in increased expression of SQSTM1 protein (PMID 25301941)
- [Paclitaxel co-treated with FV-429 compound co-treated with Deferoxamine] promotes the reaction [Oxygen deficiency results in increased expression of SREBF1 protein] (PMID 34648812)
- Arsenic Trioxide promotes the reaction [Deferoxamine results in decreased expression of TERT mRNA] (PMID 38784214)
- [Deferoxamine results in decreased abundance of Iron] which results in increased expression of TFRC mRNA (PMID 12393473)
- [Deferoxamine results in decreased abundance of Oxygen] which results in increased expression of TFRC protein (PMID 17442736)
- Deferoxamine inhibits the reaction [Particulate Matter results in increased secretion of TGFB1 protein] (PMID 39189708)
- Deferoxamine inhibits the reaction [Particulate Matter results in decreased expression of TJP1 protein] (PMID 39189708)
- [Deferoxamine affects the abundance of Iron] inhibits the reaction [TNF protein results in increased expression of VCAM1 mRNA] (PMID 12633744)
- [Deferoxamine affects the abundance of Iron] inhibits the reaction [TNF protein results in increased expression of VCAM1 protein] (PMID 12633744)
- [Deferoxamine co-treated with tert-Butylhydroperoxide] results in increased expression of TNF mRNA (PMID 35690295)
- Deferoxamine inhibits the reaction [Lipopolysaccharides results in increased expression of TNF mRNA] (PMID 9851740)
- Deferoxamine inhibits the reaction [Particulate Matter results in increased expression of TNF mRNA] (PMID 20801209)
- Deferoxamine inhibits the reaction [Particulate Matter results in increased secretion of TNF protein] (PMID 39189708)
- ferrous sulfate inhibits the reaction [Deferoxamine results in decreased activity of TNF protein] (PMID 15550384)
- Antineoplastic Agents, Immunological inhibits the reaction [[Deferoxamine co-treated with tert-Butylhydroperoxide] results in increased expression of TNFSF10 mRNA] (PMID 35690295)
- [Deferoxamine co-treated with tert-Butylhydroperoxide] results in increased expression of TNFSF10 mRNA (PMID 35690295)
- Antineoplastic Agents, Immunological inhibits the reaction [[Deferoxamine co-treated with tert-Butylhydroperoxide] results in increased expression of TP53 mRNA] (PMID 35690295)
- [Deferoxamine co-treated with tert-Butylhydroperoxide] results in increased expression of TP53 mRNA (PMID 35690295)
- Deferoxamine inhibits the reaction [Asbestos, Amosite results in increased expression of TP53 mRNA] (PMID 16357363)
- Deferoxamine inhibits the reaction [sodium bichromate results in increased expression of TP53 protein] (PMID 10942736)
- [Glucose co-treated with Deferoxamine] results in increased expression of TP53 mRNA (PMID 33962019)
- Melatonin inhibits the reaction [[Glucose co-treated with Deferoxamine] results in increased expression of TP53 mRNA] (PMID 33962019)
- TP53 protein results in decreased susceptibility to Deferoxamine (PMID 16527254)
- ferric ammonium citrate inhibits the reaction [Deferoxamine results in increased expression of TPD52L1 protein] (PMID 19515424)
- Deferoxamine inhibits the reaction [Particulate Matter results in increased secretion of TSLP protein] (PMID 39189708)
- ferric ammonium citrate inhibits the reaction [Deferoxamine results in increased expression of VDAC2 protein] (PMID 19515424)
- [Deferoxamine co-treated with tert-Butylhydroperoxide] results in increased expression of VEGFA mRNA (PMID 35690295)
- Deferoxamine promotes the reaction [Potassium Dichromate results in increased expression of VEGFA protein] (PMID 12213806)
- [Glucose co-treated with Deferoxamine] results in increased expression of VEGFA mRNA (PMID 33962019)
- Melatonin inhibits the reaction [[Glucose co-treated with Deferoxamine] results in increased expression of VEGFA mRNA] (PMID 33962019)
- VHL protein mutant form affects the reaction [Deferoxamine results in decreased susceptibility to Hydrogen Peroxide] (PMID 18515279)
- [cobaltous chloride co-treated with Deferoxamine] results in increased expression of WT1 mRNA (PMID 12738801)
- Deferoxamine promotes the reaction [Palmitic Acid results in increased expression of XBP1 protein] (PMID 32283200)

Effects on cell and tissue processes:
- 4-phenylbutylamine inhibits the reaction [Deferoxamine promotes the reaction [manganese chloride results in increased apoptotic process]], in Neurons, Cell Line, Tumor (PMID 23764342)
- BECN1 affects the reaction [Deferoxamine inhibits the reaction [Rotenone results in increased apoptotic process]], in Neurons, Cell Line, Tumor (PMID 20546814)
- benzoylcarbonyl-aspartyl-glutamyl-valyl-aspartyl-fluoromethyl ketone inhibits the reaction [Deferoxamine promotes the reaction [manganese chloride results in increased apoptotic process]], in Neurons, Cell Line, Tumor (PMID 23764342)
- Deferoxamine inhibits the reaction [9,10-phenanthrenequinone results in increased apoptotic process], in Lung, Epithelial Cells, Cell Line, Tumor (PMID 15629867)
- Deferoxamine inhibits the reaction [[Antimony Potassium Tartrate results in increased abundance of Antimony] which results in increased apoptotic process], in PC12 Cells (PMID 39954839)
- Deferoxamine inhibits the reaction [Asbestos, Amosite results in increased apoptotic process], in Lung, Cell Line, Tumor (PMID 11329530)
- Deferoxamine inhibits the reaction [Daunorubicin results in increased apoptotic process], in Blood Cells, HL-60 Cells (PMID 10353256)
- Deferoxamine inhibits the reaction [Fenretinide results in increased apoptotic process], in HL-60 Cells (PMID 7811993)
- Deferoxamine inhibits the reaction [Hydrogen Peroxide inhibits the reaction [Cisplatin results in increased apoptotic process]], in Cell Line, Tumor (PMID 10891466)
- Deferoxamine inhibits the reaction [Hydrogen Peroxide inhibits the reaction [Doxorubicin results in increased apoptotic process]], in Cell Line, Tumor (PMID 10891466)
- Deferoxamine inhibits the reaction [Hydrogen Peroxide inhibits the reaction [Etoposide results in increased apoptotic process]], in Cell Line, Tumor (PMID 10891466)
- Deferoxamine inhibits the reaction [Hydrogen Peroxide promotes the reaction [Nitroprusside results in increased apoptotic process]], in Cell Line, Tumor (PMID 20674559)
- Deferoxamine inhibits the reaction [Hydrogen Peroxide results in increased apoptotic process], in Lung, Cell Line, Tumor (PMID 11329530)
- Deferoxamine inhibits the reaction [juglone results in increased apoptotic process], in Pancreas, Cell Line, Tumor (PMID 32610056)
- Deferoxamine inhibits the reaction [Rotenone results in increased apoptotic process], in Neurons, Cell Line, Tumor (PMID 20546814)
- Deferoxamine inhibits the reaction [RSL3 compound results in increased apoptotic process], in Kidney Tubules, Proximal, Cell Line, Transformed (PMID 30804470)
- Deferoxamine inhibits the reaction [[sodium bichromate results in increased abundance of chromium hexavalent ion] which results in increased apoptotic process], in Prostate, Cell Line, Tumor (PMID 14971653)
- Deferoxamine promotes the reaction [manganese chloride results in increased apoptotic process], in Neurons, Cell Line, Tumor (PMID 23764342)
- Deferoxamine results in increased apoptotic process, in HL-60 Cells (PMID 16800926)
- Deferoxamine results in increased apoptotic process, in MCF-7 Cells (PMID 25301941)
- HIF1A affects the reaction [Deferoxamine inhibits the reaction [Rotenone results in increased apoptotic process]], in Neurons, Cell Line, Tumor (PMID 20546814)
- [Hydrogen Peroxide co-treated with Deferoxamine] results in increased apoptotic process, in Cell Line, Tumor (PMID 10891466)
- Deferoxamine results in increased autophagy, in Neurons, Cell Line, Tumor (PMID 20546814)
- HIF1A affects the reaction [Deferoxamine results in increased autophagy], in Neurons, Cell Line, Tumor (PMID 20546814)
- Deferoxamine results in decreased cell cycle, in Liver, Cell Line, Tumor, Hep G2 Cells (PMID 9763218)
- Deferoxamine results in decreased cell cycle, in Breast, Cell Line, Tumor (PMID 8806853)
- ferrous sulfate inhibits the reaction [Deferoxamine results in decreased cell cycle], in Breast, Cell Line, Tumor (PMID 8806853)
- Deferoxamine affects the reaction [GPX4 protein affects cell death], in Connective Tissue, Cell Line, Tumor (PMID 24439385)
- Deferoxamine inhibits the reaction [Cisplatin results in increased cell death], in HCT116 Cells (PMID 34126102)
- Deferoxamine inhibits the reaction [Doxorubicin results in increased cell death], in HCT116 Cells (PMID 34126102)
- Deferoxamine inhibits the reaction [erastin results in increased cell death], in Connective Tissue, Cell Line, Tumor (PMID 18355723)
- Deferoxamine inhibits the reaction [Hydroxyl Radical results in increased cell death], in Aorta, Endothelial Cells, Cells, Cultured (PMID 7929072)
- Deferoxamine inhibits the reaction [Iron results in increased cell death], in Cell Line, Tumor (PMID 12401952)
- Deferoxamine inhibits the reaction [MB protein results in increased cell death], in Kidney, Kidney Tubules, Proximal, Cell Line (PMID 8872953)
- Deferoxamine inhibits the reaction [NBD peptide, mouse results in increased cell death], in T-Lymphocytes, Cell Line, Tumor (PMID 19258503)
- Deferoxamine inhibits the reaction [RSL3 compound results in increased cell death], in Connective Tissue, Cell Line, Tumor (PMID 18355723)
- Deferoxamine inhibits the reaction [RSL3 compound results in increased cell death], in Fibroblasts, Cell Line, Tumor (PMID 18355723)
- Deferoxamine inhibits the reaction [Trabectedin results in increased cell death], in A549 Cells (PMID 36396105)
- Deferoxamine results in increased cell death, in Retina, Epithelial Cells, Tumor Cells, Cultured (PMID 18835041)
- Deferoxamine results in increased cell death, in Cell Line, Tumor (PMID 12401952)
- Deferoxamine results in increased cell differentiation, in HL-60 Cells (PMID 3312841)
- Deferoxamine results in increased cell differentiation, in Cell Line, Tumor, U937 Cells (PMID 15902299)
- Deferoxamine results in increased cell differentiation, in Cell Line, Tumor (PMID 15902299)
- Deferoxamine inhibits the reaction [erastin results in decreased cell growth], in Kidney, Cell Line, Tumor (PMID 29917289)
- Deferoxamine inhibits the reaction [erastin results in decreased cell growth], in Connective Tissue, Cell Line, Tumor (PMID 18355723)
- Deferoxamine inhibits the reaction [GPX4 protein affects cell growth], in Kidney, Cell Line, Tumor (PMID 24439385)
- Deferoxamine inhibits the reaction [[Paraquat co-treated with Maneb] results in decreased cell growth], in Dopaminergic Neurons, Cell Line, Tumor (PMID 30797899)
- Deferoxamine inhibits the reaction [RSL3 compound results in decreased cell growth], in Connective Tissue, Cell Line, Tumor (PMID 18355723)
- Deferoxamine inhibits the reaction [RSL3 compound results in decreased cell growth], in Fibroblasts, Cell Line, Tumor (PMID 18355723)
- Deferoxamine results in decreased cell population proliferation, in Kidney, Kidney Tubules, Proximal, Cell Line (PMID 8872953)
- Deferoxamine results in decreased cell population proliferation, in Liver, Cell Line, Tumor, Hep G2 Cells (PMID 9763218)
- Deferoxamine results in decreased cell population proliferation, in Colon, Cell Line, Tumor, Caco-2 Cells (PMID 19515424)
- Deferoxamine results in decreased cell population proliferation, in MCF-7 Cells (PMID 25301941)
- Deferoxamine results in increased cell population proliferation, in Kidney, Cell Line (PMID 38483099)
- Deferoxamine affects cellular iron ion homeostasis, in Neurons, Cell Line, Tumor, Intracellular Space (PMID 37606557)
- [Deferoxamine affects cellular iron ion homeostasis] which results in increased abundance of Iron, in Neurons, Cell Line, Tumor, Intracellular Space (PMID 37606557)
- Deferoxamine inhibits the reaction [[[Antimony Potassium Tartrate results in increased abundance of Antimony] which affects cellular iron ion homeostasis] which results in increased abundance of Iron], in PC12 Cells (PMID 39954839)
- Deferoxamine inhibits the reaction [[beryllium sulfate affects cellular iron ion homeostasis] which results in increased abundance of Iron], in Bronchi, Epithelial Cells, Cell Line, Transformed (PMID 36843388)
- Deferoxamine inhibits the reaction [[beta-lapachone affects cellular iron ion homeostasis] which results in increased abundance of Iron], in Colon, Cell Line, Tumor (PMID 38218311)
- Deferoxamine inhibits the reaction [Cadmium Chloride results in decreased cellular iron ion homeostasis], in Kidney Tubules, Proximal, Epithelial Cells, Cell Line, Transformed (PMID 35122928)
- Deferoxamine inhibits the reaction [[Cadmium Chloride results in decreased cellular iron ion homeostasis] which results in increased abundance of Ferrous Compounds], in Kidney Tubules, Proximal, Epithelial Cells, Cell Line, Transformed (PMID 35122928)
- Deferoxamine inhibits the reaction [[Firemaster BP-6 affects cellular iron ion homeostasis] which results in increased abundance of Iron], in Liver, Cell Line, Transformed (PMID 39934342)
- Deferoxamine inhibits the reaction [[Paraquat affects cellular iron ion homeostasis] which results in increased abundance of Iron], in A549 Cells (PMID 37507096)
- Deferoxamine inhibits the reaction [[sinpeinine A affects cellular iron ion homeostasis] which results in increased abundance of Iron], in HT29 Cells (PMID 39551424)
- Deferoxamine inhibits the reaction [[sinpeinine A affects cellular iron ion homeostasis] which results in increased abundance of Iron], in HCT116 Cells (PMID 39551424)
- SLC7A11 protein inhibits the reaction [Deferoxamine inhibits the reaction [[Firemaster BP-6 affects cellular iron ion homeostasis] which results in increased abundance of Iron]], in Liver, Cell Line, Transformed (PMID 39934342)
- [Deferoxamine co-treated with 7,8-Dihydro-7,8-dihydroxybenzo(a)pyrene 9,10-oxide] results in decreased cellular metabolic process, in Neurons, Cell Line, Tumor (PMID 36450496)
- Deferoxamine inhibits the reaction [7,8-Dihydro-7,8-dihydroxybenzo(a)pyrene 9,10-oxide results in decreased cellular metabolic process], in Neurons, Cell Line, Tumor (PMID 36450496)
- Deferoxamine inhibits the reaction [[Antimony Potassium Tartrate results in increased abundance of Antimony] which results in decreased cellular metabolic process], in PC12 Cells (PMID 39954839)
- Deferoxamine inhibits the reaction [Artesunate results in decreased cellular metabolic process], in Hepatic Stellate Cells, Cell Line (PMID 30551460)
- Deferoxamine inhibits the reaction [beryllium sulfate results in decreased cellular metabolic process], in Bronchi, Epithelial Cells, Cell Line, Transformed (PMID 36843388)
- Deferoxamine inhibits the reaction [bisphenol A results in decreased cellular metabolic process], in Trophoblasts, Cell Line, Transformed (PMID 38326183)
- Deferoxamine inhibits the reaction [[Cadmium Chloride results in increased abundance of Cadmium] which results in decreased cellular metabolic process], in Kidney Tubules, Proximal, Cell Line, Transformed (PMID 30804470)
- Deferoxamine inhibits the reaction [erastin results in decreased cellular metabolic process], in Kidney Tubules, Proximal, Cell Line, Transformed (PMID 30804470)
- Deferoxamine inhibits the reaction [Firemaster BP-6 results in decreased cellular metabolic process], in Liver, Cell Line, Transformed (PMID 39934342)
- Deferoxamine inhibits the reaction [Nitroprusside results in decreased cellular metabolic process], in HeLa Cells (PMID 31066958)
- Deferoxamine inhibits the reaction [NOTCH1 protein affects cellular metabolic process], in Salivary Glands, Cell Line, Tumor (PMID 38253083)
- Deferoxamine inhibits the reaction [Paraquat results in decreased cellular metabolic process], in A549 Cells (PMID 37507096)
- Deferoxamine inhibits the reaction [Particulate Matter results in decreased cellular metabolic process], in Neurons, Cell Line, Tumor (PMID 36700298)
- Deferoxamine inhibits the reaction [RSL3 compound promotes the reaction [Patulin results in decreased cellular metabolic process]], in Kidney Tubules, Proximal, Cell Line, Transformed (PMID 35772596)
- Deferoxamine inhibits the reaction [RSL3 compound promotes the reaction [Patulin results in decreased cellular metabolic process]], in HEK293 Cells (PMID 35772596)
- Deferoxamine inhibits the reaction [sinpeinine A results in decreased cellular metabolic process], in HT29 Cells (PMID 39551424)
- Deferoxamine inhibits the reaction [sinpeinine A results in decreased cellular metabolic process], in HCT116 Cells (PMID 39551424)
- Deferoxamine inhibits the reaction [[Vehicle Emissions results in increased abundance of Particulate Matter] which results in decreased cellular metabolic process], in A549 Cells (PMID 37832483)
- Deferoxamine inhibits the reaction [[Vehicle Emissions results in increased abundance of Particulate Matter] which results in decreased cellular metabolic process], in Bronchi, Epithelial Cells, Cell Line, Transformed (PMID 37832483)
- Deferoxamine results in decreased cellular metabolic process, in Bronchi, Epithelial Cells, Cell Line, Transformed (PMID 36843388)
- Deferoxamine inhibits the reaction [myricetin inhibits the reaction [Formaldehyde results in decreased cellular respiration]], in A549 Cells, Mitochondria (PMID 36116563)
- Deferoxamine inhibits the reaction [myricetin inhibits the reaction [Formaldehyde results in decreased cellular respiration]], in Ovary, Cell Line, Tumor, Mitochondria (PMID 36116563)
- Deferoxamine inhibits the reaction [myricetin inhibits the reaction [[Formaldehyde results in decreased cellular respiration] which results in increased abundance of Lactic Acid]], in A549 Cells, Mitochondria (PMID 36116563)
- Deferoxamine inhibits the reaction [myricetin inhibits the reaction [[Formaldehyde results in decreased cellular respiration] which results in increased abundance of Lactic Acid]], in Ovary, Cell Line, Tumor, Mitochondria (PMID 36116563)
- Deferoxamine inhibits the reaction [myricetin inhibits the reaction [[Formaldehyde results in decreased cellular respiration] which results in increased abundance of Pyruvaldehyde]], in A549 Cells, Mitochondria (PMID 36116563)
- Deferoxamine inhibits the reaction [myricetin inhibits the reaction [[Formaldehyde results in decreased cellular respiration] which results in increased abundance of Pyruvaldehyde]], in Ovary, Cell Line, Tumor, Mitochondria (PMID 36116563)
- Deferoxamine results in decreased cellular respiration, in HCT116 Cells, Mitochondria (PMID 34126102)
- Deferoxamine inhibits the reaction [Asbestos, Amosite results in increased cellular response to DNA damage stimulus], in Lung, Cell Line, Tumor (PMID 14766669)
- Deferoxamine inhibits the reaction [[Asbestos, Crocidolite results in increased cellular response to DNA damage stimulus] which results in increased abundance of 8-Hydroxy-2'-Deoxyguanosine], in A549 Cells (PMID 8579364)
- Deferoxamine inhibits the reaction [Ethacrynic Acid results in increased cellular response to DNA damage stimulus], in HCT116 Cells (PMID 25817893)
- Deferoxamine inhibits the reaction [[Paraquat results in increased detection of oxidative stress] which results in decreased abundance of Glutathione], in A549 Cells (PMID 37507096)
- Deferoxamine inhibits the reaction [[Paraquat results in increased detection of oxidative stress] which results in increased abundance of Glutathione Disulfide], in A549 Cells (PMID 37507096)
- Deferoxamine inhibits the reaction [[Paraquat results in increased detection of oxidative stress] which results in increased abundance of Malondialdehyde], in A549 Cells (PMID 37507096)
